Pathway figure: CREB1-driven expression of miR-320a promotes mitophagy by down-regulating VDAC1 expression during serum starvation in cervical cancer cells
Paper: CREB1-driven expression of miR-320a promotes mitophagy by down-regulating VDAC1 expression during serum starvation in cervical cancer cells. Qin-qin Li, et al. Oncotarget. 2015 Oct 27;6(33):34924-34940. PMC4741499, F7

Caption: In response to serum starvation, miR-320a expression is enhanced because of CREB1 activation, and the upregulation of miR-320a directly targets and represses VDAC1 expression, which induces mitophagy and contributes to the survival of cervical cancer cells.
